Ortholog: acyl-CoA dehydrogenase
KEGG ortholog K28226
Symbol: scdK, ipdC
EC: 1.3.99.-

[Reactions catalysed]
- (3aS,4S,5R,7aS)-5-Hydroxy-7a-methyl-1-oxooctahydro-1H-indene-4-carboxyl-CoA <=> (7aS)-7a-Methyl-1,5-dioxo-2,3,5,6,7,7a-hexahydro-1H-indene-4-carboxyl-CoA (R13480)

[Pathways]
- Steroid degradation (map00984)
- Microbial metabolism in diverse environments (map01120)

[Genes in model organisms]
- Mycobacterium tuberculosis H37Rv: Rv3553

[Cross-references]
- COG: COG2070

[References]
- Horinouchi M et al. Gene encoding the hydrolase for the product of the meta-cleavage reaction in testosterone degradation by Comamonas testosteroni. Appl Environ Microbiol 69:2139-52 (2003) PMID:12676694
- Horinouchi M et al. Steroid Degradation in Comamonas testosteroni TA441: Identification of Metabolites and the Genes Involved in the Reactions Necessary before D-Ring  Cleavage. Appl Environ Microbiol 84:e01324-18 (2018) doi:10.1128/e01324-18
- Crowe AM et al. Catabolism of the Last Two Steroid Rings in Mycobacterium tuberculosis and Other  Bacteria. mBio 8:e00321-17 (2017) doi:10.1128/mBio.00321-17
